Text mining of the figure suggests these Homo sapiens genes: ACACA, ACACB, CALCR, EBF1, EBF2, RUNX1T1, MECR

Caption: Genes without boxes were not differentially expressed in this experiment
Paper: Divergence in the transcriptional landscape between low temperature and freeze shock in cultivated grapevine (Vitis vinifera). Jason P. Londo, et al. Hortic Res. 2018;5:10. PMC5830407, F3
Pathway figure: Divergence in the transcriptional landscape between low temperature and freeze shock in cultivated grapevine (Vitis vinifera)
